Organism: Homo sapiens
Source: UniProt keyword, keyword

Members (49):
ACD, ATF7, ATRX, CTC1, DCLRE1B, DHX36, EID3, H2BW1, HMBOX1, KASH5, LRWD1, MAJIN, MRE11, NBN, NSMCE1, NSMCE2, NSMCE3, NSMCE4A, PINX1, POT1, RAD50, RAD51AP1, RAD51D, RBBP4, RIF1, RNF8, SETX, SIRT6, SMC5, SMC6, SMG6, STN1, TELO2, TEN1, TEP1, TERB1, TERB2, TERF1, TERF2, TERF2IP, TERT, TINF2, TNKS, TNKS2, TRIOBP, WRAP53, ZBTB48, ZNF827, ZSCAN4

Category: Telomere